Organism: Mus musculus
Source: TRRUST v2
Content: regulatory links found by sentence-based text mining and checked by hand

Activated targets (7):
- Hand2 (heart and neural crest derivatives expressed 2): PMID 21048154
- Ifng (interferon gamma): PMID 17229448, 21061434, 19818655, 21642544, 24415943
- Ifngas1 (Ifng antisense RNA 1): PMID 22851706
- Il4 (interleukin 4): PMID 21321581
- Il7 (interleukin 7): PMID 21321581
- S1pr5 (sphingosine-1-phosphate receptor 5): PMID 19808259
- Spp1 (secreted phosphoprotein 1): PMID 16286640, 16604075

Repressed targets (1):
- Il21 (interleukin 21): PMID 15684054

Targets, direction not stated (2):
- Gata3 (GATA binding protein 3): PMID 16520391
- Il23r (interleukin 23 receptor): PMID 21702922

Transcription factor: Tbx21 (T-box 21)
